Organism: Shewanella sediminis (strain HAW-EB3)

Member: Cysteine desulfurase IscS, gene iscS (Ssed_2871), UniProt A8FXA5, EC 2.8.1.7
  (sulfur carrier)-H + L-cysteine = (sulfur carrier)-SH + L-alanine [RHEA:43892]
  Cofactors: pyridoxal 5'-phosphate
  Location: Cytoplasm
  Evidence for the pathway: by sequence model

Pathway: iron-sulfur cluster biosynthesis (cofactor biosynthesis) in Shewanella sediminis (strain HAW-EB3).
